Reaction: 5 superoxide (MNXM1107906) + 3 (4Z,7Z,10Z,13Z,16Z,19Z)-docosahexaenoate (MNXM7161) = 3 11-peroxy-docosahexaenoate (MNXM730775) + 4 H2O (WATER)
Not balanced or not checked.
Compounds:
- superoxide (MNXM1107906; chebi:18421), O2, charge -1, SMILES [O][O-]
- (4Z,7Z,10Z,13Z,16Z,19Z)-docosahexaenoate (MNXM7161; chebi:77016), C22H31O2, charge -1, SMILES CC/C=C\C/C=C\C/C=C\C/C=C\C/C=C\C/C=C\CCC(=O)[O-]
- 11-peroxy-docosahexaenoate (MNXM730775; biggM:CE6423)
- H2O (WATER; mnx:WATER), H2O, charge 0, SMILES [H]O[H]

The same reaction in each source database:
- BiGG: 4 H2O H2O + 3 11-peroxy-docosahexaenoate = 5 H+ + 5 Superoxide anion + 3 Cervonic acid, C22:6 n-3

Names: RE2848

Source identifiers: BiGG RE2848C
MetaNetX MNXR103727
